A biosynthetic gene cluster
Organism: Gynuella sunshinyii YC6258 (NCBI taxon 1445510)
Biosynthetic class: PKS
Locus: BK010667.1, positions 2779064-2864242
Annotation: completeness unknown, quality questionable.

Genes, in cluster order
- DAC80070.1 (252 aa, - strand): enoyl-CoA hydratase. predicted role: biosynthetic, additional; domain order ECH
- DAC80071.1 (261 aa, - strand): enoyl-CoA hydratase. predicted role: biosynthetic, additional; domain order ECH
- DAC80072.1 (420 aa, - strand): HMG CoA-synthase. predicted role: biosynthetic; domains Chal_sti_synt_N
- DAC80073.1 (6819 aa, + strand): PKS. predicted role: biosynthetic; domain order PKS_DH2 - FkbH - ACP - PKS_KS(Trans-AT-KS) - Trans-AT_docking - ECH - ECH - ACP_beta - ACP_beta - ACP_beta - PKS_KS(Trans-AT-KS) - Trans-AT_docking - PKS_KR - PP-binding - PKS_KS(Trans-AT-KS) - Trans-AT_docking - PKS_KR - cMT - PP-binding - PKS_KS(Trans-AT-KS) - Trans-AT_docking - PKS_KR
- DAC80074.1 (5472 aa, + strand): PKS. predicted role: biosynthetic; domain order PKS_PP - PKS_KS(Trans-AT-KS) - Trans-AT_docking - PKS_KR - cMT - ACP - PKS_KS(Trans-AT-KS) - Trans-AT_docking - PKS_KR - PKS_PP - PKS_KS(Trans-AT-KS) - Trans-AT_docking - ACP_beta - ACP_beta - ACP_beta - ACP_beta - PKS_KS(Trans-AT-KS) - Trans-AT_docking - PKS_KR - PKS_PP
- DAC80075.1 (380 aa, + strand): flavin-dependent oxidoreductase. predicted role: other
- DAC80076.1 (4258 aa, + strand): PKS. predicted role: biosynthetic; domain order PKS_KS(Trans-AT-KS) - PKS_PP - PKS_KS(Trans-AT-KS) - Trans-AT_docking - PKS_KR - PP-binding - PKS_KS(Trans-AT-KS) - Trans-AT_docking - PKS_DH2 - PS - PKS_KR - PKS_PP - PKS_KS(Trans-AT-KS) - Trans-AT_docking - ACP_beta
- DAC80077.1 (6350 aa, + strand): PKS. predicted role: biosynthetic; domain order ACP_beta - PKS_KS(Trans-AT-KS) - Trans-AT_docking - ECH - ACP_beta - PKS_KS(Trans-AT-KS) - Trans-AT_docking - PKS_KR - PKS_PP - PKS_KS(Trans-AT-KS) - Trans-AT_docking - PKS_DH2 - PKS_KR - ACP - PKS_PP - PKS_KS(Trans-AT-KS) - Trans-AT_docking - ACP_beta - ACP_beta - PKS_KS(Trans-AT-KS) - Trans-AT_docking - PP-binding - Condensation_LCL
- DAC80078.1 (493 aa, + strand): dioxygenase
- DAC80079.1 (783 aa, + strand): peptidase. predicted role: biosynthetic, additional; domains Peptidase_S9
- DAC80080.1 (412 aa, + strand): cytochrome P450. predicted role: biosynthetic, additional; domains p450
- DAC80081.1 (79 aa, + strand): acyl carrier protein. predicted role: biosynthetic, additional; domain order PP-binding
- DAC80082.1 (409 aa, + strand): ketosynthase. predicted role: biosynthetic; domain order PKS_KS(Enediyne-KS)
- DAC80083.1 (774 aa, - strand): hypothetical protein
- DAC80084.1 (178 aa, - strand): hypothetical protein
- DAC80085.1 (339 aa, - strand): FruR transcriptional regulator. predicted role: regulatory

References: PMID 31308532

This cluster makes gynuellalide (MIBiG BGC0001835).

Compounds
- gynuellalide